Reaction: Pinolenic acid (18:3(5Z,9Z,12Z)) (MNXM145797) + 1-Acyl-sn-glycero-3-phosphoethanolamine (18:2(9Z,12Z)) (MNXM147357) = Phosphatidylethanolamine (18:2(9Z,12Z)/18:3(5Z,9Z,12Z)) (MNXM146217) + H2O (WATER)
Not balanced or not checked.
Compounds:
- Pinolenic acid (18:3(5Z,9Z,12Z)) (MNXM145797; biggM:pa)
- 1-Acyl-sn-glycero-3-phosphoethanolamine (18:2(9Z,12Z)) (MNXM147357; biggM:1agpe1829Z12Z)
- Phosphatidylethanolamine (18:2(9Z,12Z)/18:3(5Z,9Z,12Z)) (MNXM146217; biggM:pe1829Z12Z1835Z9Z12Z)
- H2O (WATER; mnx:WATER), H2O, charge 0, SMILES [H]O[H]

The same reaction in each source database:
- BiGG: H+ + 1-Acyl-sn-glycero-3-phosphoethanolamine (18:2(9Z,12Z)) + Pinolenic acid (18:3(5Z,9Z,12Z)) = H2O H2O + Phosphatidylethanolamine (18:2(9Z,12Z)/18:3(5Z,9Z,12Z))
- ModelSEED: H2O + phosphatidylethanolamine (18:2(9Z,12Z)/18:3(5Z,9Z,12Z)) = H+ + 1-Acyl-sn-glycero-3-phosphoethanolamine (18:2(9Z,12Z)) + pinolenic acid (18:3(5Z,9Z,12Z))

Names: Phospholipase A2 (18:2(9Z,12Z)/18:3(5Z,12Z,15Z)); phospholipase A2 (18:2(9Z,12Z)/18:3(5Z,12Z,15Z)); R_PLPSA21829Z12Z1835Z9Z12Z

Source identifiers: BiGG PLPSA21829Z12Z1835Z9Z12Z, ModelSEED rxn35195
MetaNetX MNXR103024
